N,N-dimethylarginine
Oryctolagus cuniculus, Comparative Toxicogenomics Database, MeSH C018524

Effects on cell and tissue processes:
- [iopromide affects arginine metabolic process] which results in increased abundance of N,N-dimethylarginine, in Blood (PMID 36565226)
- Lycopene inhibits the reaction [[iopromide affects arginine metabolic process] which results in increased abundance of N,N-dimethylarginine], in Blood (PMID 36565226)
- Resveratrol inhibits the reaction [[iopromide affects arginine metabolic process] which results in increased abundance of N,N-dimethylarginine], in Blood (PMID 36565226)
